Kinetic measurements of one enzymatic reaction
Homo sapiens: isovaleryl-CoA dehydrogenase (EC 1.3.8.4), IVD (P26440). Source: Purification and properties of short chain acyl-CoA, medium chain acyl-CoA, and isovaleryl-CoA dehydrogenases from human liver (PMID 3597357).
  forward direction; tissue liver; activated by Phenazine methosulfate
  forward direction; tissue liver; activated by Electron-transferring flavoprotein
  forward direction; tissue liver; activated by Phenazine methosulfate; pH 8, 32 °C; concentration(FAD) 0.0001 M, concentration(unknown compound) 0.004 to 0.01 mg/ml, Km(3-Methylbutanoyl-CoA) 1.4e-05 M, kcat/Km(3-Methylbutanoyl-CoA) 6.4e+05 M^-1 s^-1, concentration(3-Methylbutanoyl-CoA) 0.0001 M, concentration(Phenazine methosulfate) 0.0015 M, kcat 8.9 s^-1
  forward direction; tissue liver; activated by Phenazine methosulfate; pH 8, 32 °C; concentration(FAD) 0.0001 M, Km(Phenazine methosulfate) 0.000833 M, concentration(3-Methylbutanoyl-CoA) 0.0001 M
  forward direction; tissue liver; activated by Electron-transferring flavoprotein; pH 8, 32 °C; concentration(FAD) 0.0001 M, concentration(3-Methylbutanoyl-CoA) 0.0001 M, Km(Electron-transferring flavoprotein) 3.8e-06 M
Rattus norvegicus: isovaleryl-CoA dehydrogenase (EC 1.3.8.4), Ivd (P12007). Source: Separation and properties of five distinct acyl-CoA dehydrogenases from rat liver mitochondria. Identification of a new 2-methyl branched chain acyl-CoA dehydrogenase (PMID 6401712).
  forward direction; tissue liver; activated by Phenazine methosulfate; pH 8, 32 °C; concentration(3-Methylbutanoyl-CoA) 0.0001 M, concentration(Phenazine methosulfate) 6e-05 to 0.003 M, concentration(FAD) 0.0001 M, Km(Phenazine methosulfate) 0.00051 M
  forward direction; tissue liver; activated by Phenazine methosulfate; pH 8, 32 °C; concentration(3-Methylbutanoyl-CoA) 0.0001 M, concentration(FAD) 0.001 to 0.02 M, Km(FAD) 4.3e-07 M, concentration(Phenazine methosulfate) 0.0015 M

Reaction: FAD + 3-Methylbutanoyl-CoA <-> FADH2 + 3-Methylcrotonyl-CoA (SABIO-RK)